kcnj10a (ZFIN:ZDB-GENE-130726-1)
GO-CAM causal activity model. Organism: Danio rerio.

Annotated activities:
- kcnj10a has inward rectifier potassium channel activity [direct assay: PMID 23471908]
- kcnj10a acts causally upstream of or within larval locomotory behavior [mutant phenotype: PMID 27677466]
- kcnj10a acts causally upstream of or within locomotion [mutant phenotype: PMID 24244558]
- kcnj10a acts causally upstream of or within kidney development [mutant phenotype: PMID 23471908]
- kcnj10a acts causally upstream of or within swimming [mutant phenotype: PMID 23471908]
- kcnj10a acts causally upstream of or within locomotory behavior [mutant phenotype: PMID 23471908]